THAP11
Organism: Homo sapiens
Identifier: Q96EK4
Protein name: THAP domain-containing protein 11

Regulation collected from pathway and interaction resources:
1. Binding partners, no direction known: BBLN [DIP, HINT, HuRI; PMID 18330356]; CTBP1 [HINT, InnateDB, IntAct, Lit-BM-17; PMID 31041561, 33961781, 21988832]; HCFC1 [HINT, HPRD, IntAct, Lit-BM-17, SPIKE; PMID 18585351, 33961781, 22371484, 26186194]; HDAC3 [HPRD, SPIKE; PMID 18585351]; PSMC5 [DIP, HINT, IntAct; PMID 18330356, 33961781]; THAP11 [HINT, HPRD; PMID 18585351, 26975212]

Intercellular roles and location: intracellular, transmembrane